Nicotinate-nucleotide pyrophosphorylase [carboxylating] (gene QPRT, UniProt Q3T063, BMDBP00636)

Organism: Bos taurus
Type: enzyme
EC: 2.4.2.19
General function: Coenzyme transport and metabolism
Specific function: Involved in the catabolism of quinolinic acid (QA).

Reactions:
Nicotinic acid mononucleotide + Pyrophosphate + Carbon dioxide => Quinolinic acid + Phosphoribosyl pyrophosphate

Associated metabolites:
Quinolinic acid; Pyrophosphate; Nicotinic acid mononucleotide

Pathways:
Cofactor biosynthesis; NAD(+) biosynthesis; Nicotinate and Nicotinamide Metabolism (SMP0087241); Nicotinate D-ribonucleotide from quinolinate: step 1/1